Regulated entity: ELK3
Type: protein
Organism: Homo sapiens
Identifier: P41970
Protein name: ETS domain-containing protein Elk-3

Curated causal relations that act on it:
- MAPK14 (Mitogen-activated protein kinase 14) up-regulates ELK3 by phosphorylation at Ser357 (IHFWSSLsPVAPLSP), Ser363 (LSPVAPLsPARLQGP).
  Evidence (PMID 9130707; Homo sapiens): Tcf sap-1a is efficiently phosphorylated by p38 map kinase in vitro and in vivo on the homologous residues ser381 and ser387. Mutation of these sites to alanine severely reduces c-fos sre-dependent transcription mediated by sap-1a and p38 map kinase.
- MAPK8 (Mitogen-activated protein kinase 8) down-regulates the activity of ELK3 by phosphorylation.
  Evidence (PMID 11042694): JNK binds to the J box in the middle of the protein, and binding is required for phosphorylation of the adjacent EXport motif. Both the binding and phosphorylation sites (the JEX element) are important for Net export.
- MAPK9 (Mitogen-activated protein kinase 9) down-regulates the activity of ELK3 by phosphorylation.
  Evidence (PMID 11042694): JNK binds to the J box in the middle of the protein, and binding is required for phosphorylation of the adjacent EXport motif. Both the binding and phosphorylation sites (the JEX element) are important for Net export.
- KDM6A (Lysine-specific demethylase 6A) represses the expression of ELK3 by transcriptional regulation.
  Evidence (PMID 29736013; Homo sapiens): Our findings reveal a dual role for UTX in suppressing acute myeloid leukaemia via repression of oncogenic ETS and upregulation of tumor suppressive GATA programs. several ETS transcription factors, including Elf4, Etv6, Erg, Fli1, Ets2, Spi1 and Elk3 were upregulated immediately after Utx loss in the preleukaemic phase